An enzyme

[Reaction]
L-cystine + H2O = L-thiocysteine + pyruvate + NH3 (overall reaction)
(1a) L-cystine = L-thiocysteine + 2-aminoprop-2-enoate
(1b) 2-aminoprop-2-enoate = 2-iminopropanoate (spontaneous)
(1c) 2-iminopropanoate + H2O = pyruvate + NH3 (spontaneous)

[Reactions in KEGG]
L-Cystine + H2O <=> Pyruvate + Ammonia + Thiocysteine (R02408)

[Substrates]
L-cystine; H2O; 2-aminoprop-2-enoate; 2-iminopropanoate

[Products]
L-thiocysteine; pyruvate; NH3; 2-aminoprop-2-enoate; 2-iminopropanoate

[Pathways]
Cysteine and methionine metabolism (map00270)
Metabolic pathways (map01100)

This enzyme is L-cystine beta-lyase.
EC 4.4.1.35
Class: Lyases > Carbon-sulfur lyases > Carbon-sulfur lyases (only sub-subclass identified to date)
Systematic name: L-cystine thiocysteine-lyase (deaminating; pyruvate-forming)
Also called: CORI3 (gene name)

[Comment]
A pyridoxal 5'-phosphate protein. The enzyme cleaves a carbon-sulfur bond, releasing L-thiocysteine and an unstable enamine product that tautomerizes to an imine form, which undergoes a hydrolytic deamination to form pyruvate and ammonia. The latter reaction, which can occur spontaneously, can also be catalysed by EC 3.5.99.10, 2-iminobutanoate/2-iminopropanoate deaminase. The enzyme from Brassica oleracea var. italica (broccoli) does not act on cysteine or cystathionine.

[Orthologs]
L-cystine beta-lyase (CORI3, K21623): Arabidopsis CORI3

[History]
EC 4.4.1.35 created 2017

[References]
Ukai K and Sekiya J. Purification and Characterization of Cystine Lyase a from Broccoli Inflorescence. Biosci Biotechnol Biochem 61:1890-5 (1997) PMID:27396740
Jones PR et al. A new member of plant CS-lyases. A cystine lyase from Arabidopsis thaliana. J Biol Chem 278:10291-6 (2003) PMID:12525491
